Reaction: eicosanoyl-CoA (MNXM1103962) + 2 FERROCYTOCHROME-B5 (MNXM726613) + O2 (MNXM735438) = (5Z)-eicosenoyl-CoA (MNXM22523) + 2 FERRICYTOCHROME-B5 (MNXM726595) + 2 H2O (WATER)
Not balanced or not checked.

The same reaction in each source database:
- ModelSEED: O2 + 2 H+ + Icosanoyl-CoA + 2 FERROCYTOCHROME-B5 = 2 H2O + delta5-eicosenoyl-CoA + 2 FERRICYTOCHROME-B5

Names: icosanoyl-CoA 5-desaturase
EC numbers: 1.14.19.10 (icosanoyl-CoA 5-desaturase)
Source identifiers: ModelSEED rxn47634
MetaNetX MNXR187557
